A compound

## Properties
* Formula: C15H19ClO5
* Exact mass: 314.0921
* Mol weight: 314.76

## Classification
* Phytochemical compounds > Terpenoids > Sesquiterpenoids (C15) > Guaianolide

This compound is Chlorochrymorin.
KEGG compound C09358

## Cross-references
* CAS: 52525-23-2
* PubChem: 11549
* KNApSAcK: C00000240
* NIKKAJI: J37.069J
